Pathway figure: Signal crosstalk during NO-regulated stomatal closure in turgid leaves of Arabidopsis thaliana
Paper: Role of nitric oxide in regulating stomatal apertures. Ian D Wilson, et al. Plant Signal Behav. 2009 May;4(5):467-469. PMC2676769, F1
Automatic matches of the figure's words to Homo sapiens gene names (unchecked): HMOX2, TNFSF14, MECR

Caption: Signal crosstalk during NO-regulated stomatal closure in turgid leaves of Arabidopsis thaliana. In turgid leaves ABA-induced stomatal closure is dependent on the synthesis of H2O2 by various NADPH oxidases and the subsequent synthesis of nitric oxide (NO) by nitrate reductase 1 (NR1). NO signals via a Ca2+-dependent ABA signaling pathway, possibly by the S-nitrosylation of Ca2+-dependent ion channels. Numerous environmental signals modulate this response and determine the actual stomatal apertures observed., Interestingly the ABA-induced accumulation of H2O2 in turgid guard cells also appears to depend on the ability of the ethylene receptor, ETR1, to perceive ethylene and although not actually required for the ABA-induced accumulation of this reactive oxygen species, downstream components of the ethylene signal transduction pathway also seem to be required for H2O2 to signal its presence in these cells., Thus, the synthesis and signaling of H2O2 and NO in turgid guard cells may constitute points of convergence of ABA and ethylene signaling. However, numerous question remain concerning how the activities of the NADPH oxidases and NR1 are regulated and whether or not this occurs via the direct regulation of the extant proteins or via increased transcription as a result of ABA and ethylene signaling. Additionally, questions remain as to exactly how H2O2 induces NR1-mediated NO synthesis and whether this is either by the direct modulation of protein activity or as a result of downstream signaling. For example, H2O2 may signal in its own right or may mediate the activity of components of the ethylene signal transduction chain leading to an increase in NIA1 transcription. Future studies aim to clarify these questions.
